Pathway figure: Cav-1 phosphorylation-dependent LPS signaling pathway in mediating lung inflammation in endothelial cells
Paper: Caveolin-1 Tyr14 phosphorylation induces interaction with TLR4 in endothelial cells and mediates MyD88-dependent signaling and sepsis-induced lung inflammation. Hao Jiao, et al. J Immunol. ;191(12):10.4049/jimmunol.1300873. PMC3874812, F8
Text mining of the figure suggests these Homo sapiens genes: CD14, TLR4, IRAK1, SRC, CAV1, MYD88, IRAK4, TRAF6
Text mining of the figure suggests these Mus musculus genes: Cd14, Irak1, Src, Myd88, Irak4, Traf6

Caption: Model of Cav-1 phosphorylation-dependent LPS signaling pathway in mediating lung inflammation in endothelial cells.
